MNXR163975: reaction in the MetaNetX namespace

Reaction: a holo-[(phenol)carboxyphthiodiolenone synthase] + a long-chain fatty-acyl adenylate ester = AMP + a long-chain acyl-[(phenol)carboxyphthiodiolenone synthase]
Not balanced or not checked.
Compounds:
- a holo-[(phenol)carboxyphthiodiolenone synthase] (MNXM162570; metacycM:PpsAE-PKS-Protein), C14H25N3O8PS*2, charge -1, SMILES [*]N[C@@H](COP(=O)([O-])OCC(C)(C)[C@@H](O)C(=O)NCCC(=O)NCCS)C([*])=O
- a long-chain fatty-acyl adenylate ester (MNXM743918; metacycM:Long-chain-fatty-acyl-AMPs), C23H36N5O8P*, charge -1, SMILES [*]CCCCCCCCCCCCC(=O)OP(=O)([O-])OC[C@H]1O[C@@H](N2C=NC3=C(N)N=CN=C32)[C@H](O)[C@@H]1O
- AMP (MNXM728294; chebi:456215), C10H12N5O7P, charge -2, SMILES NC1=NC=NC2=C1N=CN2[C@@H]1O[C@H](COP(=O)([O-])[O-])[C@@H](O)[C@H]1O
- a long-chain acyl-[(phenol)carboxyphthiodiolenone synthase] (MNXM743916; metacycM:Long-Chain-acyl-PpsAE), C27H48N3O9PS*3, charge -1, SMILES [*]CCCCCCCCCCCCC(=O)SCCNC(=O)CCNC(=O)[C@H](O)C(C)(C)COP(=O)([O-])OC[C@H](N[*])C([*])=O

The same reaction in each source database:
- MetaCyc RXN-18534: a long-chain fatty-acyl adenylate ester + a holo-[(phenol)carboxyphthiodiolenone synthase] => a long-chain acyl-[(phenol)carboxyphthiodiolenone synthase] + AMP + H+
